Caption: Ingenuity Pathway Analysis (IPA) of microarray data showing predicted activation of (A) TNFα signaling and (B) TGFβ signaling at 24 hr in APAP 300 group vs PHX, based on downstream gene expression profile. Positive z-score (absolute z-score > 2 considered as significant) represents predicted activation of upstream regulator based on expression profile of downstream genes. p-values signifies extent of overlap between set of downstream target genes of a upstream regulator in dataset compared to all known downstream target genes of that upstream regulator in the reference genome. (red shapes: upregulated genes; green shapes: downregulated genes with intensity of color reflecting extent of upregulation or downregulation; orange center shape: predicted activation)
Paper: Comparison of Liver Regeneration after Partial Hepatectomy and Acetaminophen-induced Acute Liver Failure: A Global Picture Based on Transcriptome Analysis. Bharat Bhushan, et al. Food Chem Toxicol. ;139:111186-111186. PMC7687355, F7
Pathway figure: Predicted activation of TNFA and TGFB signaling after APAP300 compared to PHX at 24 hr
